Organism: Aspergillus candidus CBS 102.13

Genes, in cluster order
- AcP450 (BDW47DRAFT_120201; XP_024668680.1; 529 aa, +): cytochrome P450 monooxygenase AcP450
- AcNRPS (BDW47DRAFT_111860; XP_024668679.1; 2367 aa, +): nonribosomal peptide synthetase AcNRPS

References: PMID 38687842

The cluster makes (+)-iso-naseseazine B (FunBGCs FBGC00735).